MNXR185747: reaction in the MetaNetX namespace

Reaction: 12alpha-hydroxy-3-oxocholan-24-oyl-CoA (MNXM10099) + H2O (WATER) = H(+) (MNXM1) + 12alpha-hydroxy-3-oxo-5beta-cholan-24-oate (MNXM29311) + CoA (MNXM727276)
Mass and charge balanced.
Compounds:
- 12alpha-hydroxy-3-oxocholan-24-oyl-CoA (MNXM10099; chebi:136701), C45H68N7O19P3S, charge -4, SMILES C[C@H](CCC(=O)SCCNC(=O)CCNC(=O)[C@H](O)C(C)(C)COP(=O)([O-])OP(=O)([O-])OC[C@H]1O[C@@H](N2C=NC3=C2N=CN=C3N)[C@H](O)[C@@H]1OP(=O)([O-])[O-])[C@H]1CC[C@H]2[C@@H]3CC[C@@H]4CC(=O)CC[C@]4(C)[C@H]3C[C@H](O)[C@]12C
- H2O (WATER; mnx:WATER), H2O, charge 0, SMILES [H]O[H]
- H(+) (MNXM1; mnx:PROTON), H, charge 1, SMILES [H+]
- 12alpha-hydroxy-3-oxo-5beta-cholan-24-oate (MNXM29311; chebi:87734), C24H37O4, charge -1, SMILES C[C@H](CCC(=O)[O-])[C@H]1CC[C@H]2[C@@H]3CC[C@@H]4CC(=O)CC[C@]4(C)[C@H]3C[C@H](O)[C@]12C
- CoA (MNXM727276; chebi:57287), C21H32N7O16P3S, charge -4, SMILES CC(C)(COP(=O)([O-])OP(=O)([O-])OC[C@H]1O[C@@H](N2C=NC3=C2N=CN=C3N)[C@H](O)[C@@H]1OP(=O)([O-])[O-])[C@@H](O)C(=O)NCCC(=O)NCCS

The same reaction in each source database:
- MetaCyc RXN-19432: 12alpha-hydroxy-3-oxocholan-24-oyl-CoA + H2O <=> 3-dehydrodeoxycholate + coenzyme A + H+
- ModelSEED rxn44478: H2O + 3-oxo-deoxycholyl-CoA = CoA + H+ + 12alpha-hydroxy-3-oxo-5beta-cholan-24-oate
